Pathway figure: Engineering micelles with hydrophilic-lipophilic balance to overcome intestinal barrier for oral therapeutic application
Paper: Engineering micelles with hydrophilic-lipophilic balance to overcome intestinal barrier for oral therapeutic application. Kedong Liu, et al. Mater Today Bio. 2025 Dec;35(NA). PMC12517172, S1

Caption: Engineering micelles with hydrophilic-lipophilic balance to overcome intestinal barrier for oral therapeutic application. (A) The micelles with hydrophilic-lipophilic balance could effectively conquer the intestinal barrier via systematic optimization of their size and polymer composition. (B) The adsorption-endocytosis-transcytosis pathway of micelles with hydrophilic-lipophilic balance. (C) The schematic diagram of micelles distribution in the gastrointestinal tract of mice after oral gavage. (D) The schematic diagram of therapeutic efficacy of poly (butyric ester)-based micelles against colitis induced with DSS
